A human gene variant entry

## Variations
mutations; OmimVar: 138160

## Networks
Glycogen metabolism (nt06017)

## Diseases
Fanconi-Bickel syndrome (H01947)

The variant described above: SLC2A2 mutation
KEGG variant 6514v1, Homo sapiens
Type: Loss of function
Gene: SLC2A2  solute carrier family 2 member 2

## References
Santer R et al. Mutations in GLUT2, the gene for the liver-type glucose transporter, in patients with Fanconi-Bickel syndrome. Nat Genet 17:324-6 (1997) PMID:9354798
